Reaction: (2E,6E,10E)-geranylgeraniol (MNXM1101171) + diphosphate (MNXM11) = (2E,6E,10E)-geranylgeranyl diphosphate (MNXM728266) + H2O (WATER)
Mass and charge balanced.

The same reaction in each source database:
- KEGG: Geranylgeranyl diphosphate + H2O <=> Geranylgeraniol + Diphosphate
- MetaCyc: geranylgeranyl diphosphate + H2O => geranylgeraniol + diphosphate
- Rhea: (2E,6E,10E)-geranylgeranyl diphosphate + H2O = (2E,6E,10E)-geranylgeraniol + diphosphate
- ModelSEED: H2O + Geranylgeranyl diphosphate = PPi + H+ + Geranylgeraniol

Names: geranyl-diphosphate diphosphohydrolase; Geranyl-diphosphate diphosphohydrolase; R08993; geranylgeranyl diphosphate diphosphatase; geranylgeranyl diphosphate phosphatase
EC numbers: 3.1.7.5 (geranylgeranyl diphosphate diphosphatase)
Source identifiers: KEGG R08993, MetaCyc RXN-10627, Rhea 26237, ModelSEED rxn14009
MetaNetX MNXR112479
